A compound

Properties:
Formula: (C12H20O11)n

Name of this compound: Oligosaccharide
KEGG compound C00930

Cross-references:
PubChem: 4183
ChEBI: 50699
